# Cholic acid <=> 3alpha,12alpha-Dihydroxy-5beta-chol-6-enoate + H2O
KEGG reaction R02798

Equation
Cholic acid <=> 3alpha,12alpha-Dihydroxy-5beta-chol-6-enoate + H2O

Compounds
- H2O (C00001, H2O)
- Cholic acid (C00695, C24H40O5)
- 3alpha,12alpha-Dihydroxy-5beta-chol-6-enoate (C11637, C24H38O4)

Substrate-product pairs
- Cholic acid / 3alpha,12alpha-Dihydroxy-5beta-chol-6-enoate (RC01578)
